MNXR142946: Exchange reaction for cysam

Reaction: cysteamine [side 1] = cysteamine [side 2]
Mass and charge balanced. Transport between compartments.
Compounds:
- cysteamine (MNXM1226; chebi:58029), C2H8NS, charge 1, SMILES [NH3+]CCS

The same reaction in each source database:
- BiGG EX_cysam_e (Exchange reaction for cysam): Cysteamine C2H8NS [model boundary] = Cysteamine C2H8NS [extracellular]
